Vitamin A
Cricetulus griseus, Comparative Toxicogenomics Database, MeSH D014801

Effects on cell and tissue processes:
- Vitamin A results in increased apoptotic DNA fragmentation, in Lung, Fibroblasts, Cell Line (PMID 12948820)
